Type: chemical
Organism: Homo sapiens

Targets:
1. [this chemical] down-regulates the activity of BRD2 by chemical inhibition. PMID 31969702
2. [this chemical] down-regulates the activity of BRD3 by chemical inhibition. PMID 31969702
3. [this chemical] down-regulates the activity of BRD4 by chemical inhibition. PMID 31969702

Regulator: CID 132010322
Identifier: CID:132010322